A compound

Pathways
* Quorum sensing (map02024)

The compound described above: N-3-Hydroxyoctanoyl-L-homoserine lactone
KEGG compound C21200
Also called: 3-OH-C8-HSL; 3-Hydroxy-N-[(3S)-tetrahydro-2-oxo-3-furanyl]-octanamide; N-(3-Hydroxyoctanoyl)-L-homoserine lactone
